candesartan cilexetil
organism not stated, Comparative Toxicogenomics Database, MeSH C077793

Candesartan cilexetil results in decreased activity of protein:
- AGTR1 (PMID 11518847)

Interactions in context:
- candesartan cilexetil binds to and results in decreased activity of AGTR1 protein (PMID 11086231)

Effects on cell and tissue processes:
- candesartan cilexetil inhibits the reaction [AGT protein alternative form results in increased regulation of blood pressure], in Arteries (PMID 11518847)
